Relations of Homo sapiens MRPL36 in Comparative Toxicogenomics Database, through Pathway Commons
Pathway Commons computed the links between genes from records about chemicals. Many just mean that two genes share a chemical or a treatment in the cited papers.

MRPL36 is affected by CGP 52608 [PMID 28238834]; atrazine [PMID 22378314]; bisphenol A [PMID 25047013, 25181051, 33221593, 34947998]; chloropicrin [PMID 26352163]; copper(II) sulfate [PMID 19549813]; lipopolysaccharide [PMID 31059760]; ozone [PMID 35430440]; paracetamol [PMID 31059760, 33387578]; sodium arsenite [PMID 34032870]; urethane [PMID 28818685]; valproic acid [PMID 23179753, 25979313, 28001369, 29154799]; vorinostat [PMID 27188386].
MRPL36 is in a complex with RORA.